Relations of Homo sapiens PLCH1 in Comparative Toxicogenomics Database, through Pathway Commons
Pathway Commons computed the links between genes from records about chemicals. Many just mean that two genes share a chemical or a treatment in the cited papers.

PLCH1 has its expression controlled by NOG [PMID 27188386].
PLCH1 is affected by (+)-catechin [PMID 24763279]; 2,3,7,8-tetrachlorodibenzodioxine [PMID 21296121]; 4,4'-sulfonyldiphenol [PMID 31601247]; FR900359 [PMID 37730182]; N(alpha)-methyl-L-tryptophan [PMID 31054353]; S-(1,2-dichlorovinyl)-L-cysteine [PMID 35811015]; acrylamide [PMID 32763439]; all-trans-retinoic acid [PMID 33167477]; aristolochic acid A [PMID 33212167]; benzo[a]pyrene [PMID 27901495, 32234424]; bis(2-ethylhexyl) phthalate [PMID 31163220]; bisphenol A [PMID 31601247, 33376534]; butanal [PMID 26079696]; calcitriol [PMID 21592394]; cytarabine [PMID 21198554]; dorsomorphin [PMID 27188386]; entinostat [PMID 26272509, 27188386]; formaldehyde [PMID 23649840]; fulvestrant [PMID 31601247]; methylmercury chloride [PMID 28001369]; pentanal [PMID 26079696]; permethrin [PMID 37047231]; progesterone [PMID 21795739]; silicon dioxide [PMID 25895662]; sodium arsenite [PMID 28589171].
PLCH1 is affected by temozolomide [PMID 31758290]; testosterone [PMID 21592394]; trichostatin A [PMID 24935251, 26272509, 27188386]; triclosan [PMID 30510588]; urethane [PMID 28818685]; valproic acid [PMID 23179753, 24935251, 26272509, 27188386, 28001369, 29154799]; zinc sulfate [PMID 12756304].